Pseudomonas aeruginosa UCBPP-PA14 (BioModels MODEL2106110001): Lysine biosynthesis
Organism: Pseudomonas aeruginosa UCBPP-PA14
11 reactions and 11 genes.

- NADP + L-Homoserine ⇌ NADPH + H+ + L-Aspartate4-semialdehyde in the cytosol. Homoserine dehydrogenase (NADPH) (EC 1.1.1.3), encoded by hom [PA14_16070].
- Pyruvate + L-Aspartate4-semialdehyde → 2 H2O + H+ + Dihydrodipicolinate in the cytosol. Dihydrodipicolinate synthase (EC 4.2.1.52), encoded by dapA [PA14_51270]. *ASB 02/18/14 - PA4188, PA1254 and PA0223 were removed from the GPR. PA1010 is speciifically annotated as the Pseudomonas dapA gene and it is essential. They other ones may be isozymes (possibly obtained by horizontal gene transfer?) but are not functional. For these reasons, we removed PA4188, PA1254 and PA0223 from the GPR.
- NADP + tetrahydrodipicolinate ⇌ NADPH + H+ + Dihydrodipicolinate in the cytosol. Dihydrodipicolinate reductase (NADPH) (EC 1.3.1.26), encoded by dapB [PA14_62940].
- ATP + L-Aspartate + H+ ⇌ ADP + 4-Phospho-L-aspartate in the cytosol. Aspartate kinase (EC 2.7.2.4), encoded by lysC [PA14_52580].
- NADPH + 4-Phospho-L-aspartate → NADP + Phosphate + L-Aspartate4-semialdehyde in the cytosol. Aspartate-semialdehyde dehydrogenase (EC 1.2.1.11), encoded by asd [PA14_23800]. *JAB 06/30/14 - correct cofactor usage according to MetaCyc; ASB 02/18/14 - PA3116 was removed from the GPR. It looks like there is dual functionality for PA3117 and PA3116 but the essentiality screens only show PA3117 to be essential. Additionally, PA3116 is truncated and may be the reason why it is not essential essential. For these reasons, we removed PA3116 from the GPR // JAB 01/28/14 - MetaCyc indicates reversibility, but functional description indicates production of aspartate 4 semialdehyde / v6 will not grow unless this can run in forward direction
- H2O + N-Succinyl-L-2,6-diaminopimelate ⇌ Succinate + LL-2,6-Diaminopimelate in the cytosol. Succinyl-diaminopimelate desuccinylase (EC 3.5.1.18), encoded by dapE [PA14_49380]. *JAB 02/18/14 - added PA5390 as part of previous lysine/ornithine biosynthesis parallel pathway evaluations
- LL-2,6-Diaminopimelate ⇌ meso-2,6-Diaminopimelate in the cytosol. Diaminopimelate epimerase (EC 5.1.1.7), encoded by dapF [PA14_69690].
- H+ + meso-2,6-Diaminopimelate → CO2 + L-Lysine in the cytosol. Diaminopimelate decarboxylase (EC 4.1.1.20), encoded by lysA [PA14_69670].
- 2-Oxoglutarate + N-Succinyl-L-2,6-diaminopimelate ⇌ L-Glutamate + N-Succinyl-L-2-amino-6-oxopimelate in the cytosol. Succinyldiaminopimelate transaminase (EC 2.6.1.17), encoded by dapC [PA14_17030]. *JAB 02/18/14 - added PA0895 as part of previous lysine/ornithine biosynthesis parallel pathway evaluations
- H2O + Succinyl-CoA + tetrahydrodipicolinate → CoA + N-Succinyl-L-2-amino-6-oxopimelate in the cytosol. Tetrahydrodipicolinate succinylase (EC 2.3.1.117), encoded by dapD [PA14_16950]. *JAB 01/20/14 - reaction direction symbol and bounds conflicted, preventing activity, changed bounds from -1000/0 to 0/1000, likely some conversion syntax error geq enabled Lysine biosynthesis in glc-min media
- ATP + Ala-Ala + UDP-N-acetylmuramoyl-L-alanyl-D-gamma-glutamyl-meso-2-6-diaminopimelate → ADP + Phosphate + H+ + UDP-N-acetylmuramoyl-L-alanyl-D-glutamyl-6-carboxy-L-lysyl-D-alanyl- D-alanine in the cytosol. UDP-N-acetylmuramoyl-L-alanyl-D-glutamyl-meso-2,6-diaminopimeloyl-D-alanyl-D-alanine synthetase (EC 6.3.2.10, 6.3.2.15), encoded by murF [PA14_57390]. *JAB 02/03/14 - removing reaction rxn13914 (rev) in favor of this reaction because MetaCyc indicates forward direction prefered and is used in Burk models

Genes: asd, hom, dapB, dapA, lysC, dapE, dapC, dapD, murF, lysA, dapF